Pathway figure: Antioxidant role of butyrate in promoting animal health
Paper: Butyrate Supplementation Improves Intestinal Health and Growth Performance in Livestock: A Review. Wenting Chen, et al. Biomolecules. 2025 Jan;15(1). PMC11763988, F4
Automatic matches of the figure's words to Homo sapiens gene names (unchecked): BAX, KEAP1, NQO1, CAT

Caption: The antioxidant role of butyrate in promoting animal health. Butyrate alleviates stress in high-yielding dairy cows through the GPR109A/AMPK/NRF2 signaling pathway and H3K9/14 acetylation. Furthermore, NRF2 nuclear accumulation and H3K9/14 acetylation enhance antioxidant and anti-apoptotic effects in bovine mammary epithelial cells
